Cyclic AMP-responsive element-binding protein 1 (CREB1, UniProt P16220)

Organism: Homo sapiens

Function:
This protein binds the cAMP response element (CRE), a sequence present in many viral and cellular promoters. CREB stimulates transcription on binding to the CRE. Transcription activation is enhanced by the TORC coactivators which act independently of Ser-133 phosphorylation. Implicated in synchronization of circadian rhythmicity

Reactions it takes part in:
Cyclic AMP-responsive element-binding protein 1 + Phosphate => Cyclic AMP-responsive element-binding protein 1; catalysed by Serine/threonine-protein phosphatase PP1-alpha catalytic subunit
Cyclic AMP-responsive element-binding protein 1 => Cyclic AMP-responsive element-binding protein 1 + Phosphate; catalysed by cAMP-dependent protein kinase catalytic subunit beta
Cyclic AMP-responsive element-binding protein 1 => Cyclic AMP-responsive element-binding protein 1 with phosphate; catalysed by cAMP-dependent protein kinase catalytic subunit beta

Regulation:
Mitogen-activated protein kinase 11 activates (+) Cyclic AMP-responsive element-binding protein 1
Ribosomal protein S6 kinase alpha-5 activates (+) Cyclic AMP-responsive element-binding protein 1